Relations of Homo sapiens CCNA1 in Comparative Toxicogenomics Database, through Pathway Commons
This database curates links between chemicals and genes. Its gene-to-gene pairs are inferred by rule, often only because both genes are linked to the same chemical, so the cited papers may not show a direct effect.

CCNA1 has its expression controlled by CDK6 [PMID 24169358]; DNMT1 [PMID 17698632]; EGF [PMID 24758408]; IGF1R [PMID 23094148]; PDGFB; TGFB1 [PMID 30165855].
CCNA1 has its state changed by AHCY [PMID 17698632, 18487201]; DDC [PMID 11445284, 17698632]; GH1 [PMID 17311540, 17324600, 17698632]; MTHFR [PMID 7647779, 17698632, 19646848]; SLC16A1 [PMID 17698632, 19023563]; SLC28A1 [PMID 17698632, 19139132].
CCNA1 is affected by (+)-catechin [PMID 24763279]; (+)-taxifolin [PMID 17541156]; 1,1,1-Trichloro-2-(o-chlorophenyl)-2-(p-chlorophenyl)ethane [PMID 22609851]; 17beta-estradiol [PMID 12154049, 17404688, 20660070, 22609851, 23019147, 23094148 and 5 more]; 5-aza-2'-deoxycytidine [PMID 17194187, 17488656]; 5-azacytidine [PMID 17698632]; 5-fluorouracil [PMID 23941782]; 8-Br-cAMP [PMID 22079614]; Arsenic [PMID 20654705]; Arsenic Trioxide [PMID 15761015, 35276128]; Atropine [PMID 17390078]; Butylparaben [PMID 24481588]; Copper [PMID 30911355]; N-acetyl-L-cysteine [PMID 20654705]; N-methyl-N'-nitro-N-nitrosoguanidine [PMID 12634122]; Resveratrol [PMID 12154049]; S-(1,2-dichlorovinyl)-L-cysteine [PMID 35811015]; Triptolide [PMID 12533674]; Tryptanthrine [PMID 26341616]; Zinc deficiency [PMID 18593933]; afimoxifene [PMID 12154049]; aflatoxin B1 [PMID 27153756]; all-trans-retinoic acid [PMID 12875902, 16517207, 22498432]; atrazine [PMID 22378314, 31315571]; avobenzone [PMID 31016361].
CCNA1 is affected by benzo[a]pyrene [PMID 17879257, 22316170, 27901495]; beta-naphthoflavone [PMID 32858204]; bis(2-chloroethyl) sulfide [PMID 25102026]; bis(2-ethylhexyl) phthalate [PMID 25975992, 31163220]; bisphenol A [PMID 22258036, 28505145, 31601247, 32387340]; butanal [PMID 30002397]; cadmium atom [PMID 21120746, 21694771]; cadmium dichloride [PMID 23941782]; cadmium sulfate [PMID 18654764]; calcitriol [PMID 12875902]; chelator [PMID 30911355]; cisplatin [PMID 27514524]; cobalt dichloride [PMID 18654764]; cyclosporin A [PMID 22147139]; diallyl disulfide [PMID 36758788]; diazinon [PMID 22964155]; diethyl maleate [PMID 11875189]; dimethylarsinous acid [PMID 16507463]; dinophysistoxin 2 [PMID 21512803]; dioxygen [PMID 27103661]; doxorubicin [PMID 30031762]; flavanones [PMID 21616090]; fluorotelomer alcohol [PMID 30794351]; folic acid [PMID 21867686]; fulvestrant [PMID 31601247].
CCNA1 is affected by harmine [PMID 25751815]; heptanal [PMID 30002397]; hexanal [PMID 30002397]; homocysteine [PMID 17698632]; hydrogen chloride [PMID 15046208]; hydrogen peroxide [PMID 15761015]; hydroquinone [PMID 31256213]; isosilybin A [PMID 18435416]; lead(0) [PMID 31636367]; lead(II) chloride [PMID 18654764]; lipopolysaccharide [PMID 35811015]; lithium chloride [PMID 19101580, 23527032]; methylisothiazolinone [PMID 31629900]; methylmercury chloride [PMID 28001369]; methylparaben [PMID 24481588]; mono(2-ethylhexyl) phthalate [PMID 36695872]; nickel atom [PMID 23638002, 24768652, 25583101]; nonanal [PMID 30002397]; octanal [PMID 30002397]; okadaic acid [PMID 21512803]; ouabain [PMID 20460749]; parathion [PMID 17390078]; pentanal [PMID 30002397]; poly(propyleneimine) analog [PMID 16308212]; progesterone [PMID 17404688, 20660070].
CCNA1 is affected by propanal [PMID 30002397]; propylparaben [PMID 24481588]; quercetin [PMID 27514524]; silibinin [PMID 18435416]; sodium arsenite [PMID 20654705, 21642427]; sunitinib [PMID 31533062]; trichostatin A [PMID 17698632, 24935251]; tunicamycin [PMID 22378314]; valproic acid [PMID 19101580, 22580532, 23179753, 24383497, 24935251, 25979313 and 2 more].
CCNA1 is in a complex with H3-4; H4C1; H4C11; H4C12; H4C13; H4C14; H4C15; H4C16; H4C2; H4C3; H4C4; H4C5; H4C6; H4C8; H4C9; MECP2.